# IPA imine
KEGG compound C21124
Also called: 2-Imino-3-(indol-3-yl)propanoate

Properties:
Formula: C11H10N2O2
Exact mass: 202.0742
Mol weight: 202.21

Reactions:
L-Tryptophan + Oxygen <=> IPA imine + Hydrogen peroxide (R11119, EC 1.4.3.-)
2 IPA imine <=> Chromopyrrolate (R11120)
2 IPA imine <=> Protodeoxyviolaceinic acid (R11131)

Pathways:
Staurosporine biosynthesis (map00404)
Metabolic pathways (map01100)
Biosynthesis of secondary metabolites (map01110)

Modules:
Staurosporine biosynthesis, tryptophan => staurosporine (M00805)
Violacein biosynthesis, tryptophan => violacein (M00808)

Cross-references:
PubChem: 312642093
